IL17RA (Homo sapiens): relations recorded in Comparative Toxicogenomics Database
Gene-to-gene relations here were derived automatically, often by joining two papers through a shared chemical. They need not mean that one gene acts on the other.

IL17RA has its expression controlled by NOG [PMID 27188386].
IL17RA is affected by (+)-catechin [PMID 24763279]; 4,4'-sulfonyldiphenol [PMID 31601247]; FR900359 [PMID 37730182]; Lactic Acid [PMID 30851411]; acrylamide [PMID 32763439]; aflatoxin B1 [PMID 27153756]; all-trans-retinoic acid [PMID 33167477]; aristolochic acid A [PMID 33212167]; benzo[a]pyrene [PMID 27901495]; calcitriol [PMID 21592394]; copper(II) sulfate [PMID 19549813]; disodium selenite [PMID 18175754]; dorsomorphin [PMID 27188386]; doxorubicin [PMID 29803840]; nickel atom [PMID 23195993, 24768652, 25583101]; ozone [PMID 35430440]; sunitinib [PMID 31533062]; testosterone [PMID 21592394]; thimerosal [PMID 27188386]; valproic acid [PMID 23179753, 26272509, 27188386, 29154799].